MNXR171951: reaction in the MetaNetX namespace

Reaction: 2 superoxide (MNXM1107906) + H(+) (MNXM1) + NADP(+) (MNXM5) = 2 O2 (MNXM735438) + NADPH (MNXM738702)
Mass and charge balanced.
Compounds:
- superoxide (MNXM1107906; chebi:18421), O2, charge -1, SMILES [O][O-]
- H(+) (MNXM1; mnx:PROTON), H, charge 1, SMILES [H+]
- NADP(+) (MNXM5; chebi:58349), C21H25N7O17P3, charge -3, SMILES NC(=O)C1=CC=C[N+]([C@@H]2O[C@H](COP(=O)([O-])OP(=O)([O-])OC[C@H]3O[C@@H](N4C=NC5=C4N=CN=C5N)[C@H](OP(=O)([O-])[O-])[C@@H]3O)[C@@H](O)[C@H]2O)=C1
- O2 (MNXM735438; chebi:15379), O2, charge 0, SMILES O=O
- NADPH (MNXM738702; chebi:57783), C21H26N7O17P3, charge -4, SMILES NC(=O)C1=CN([C@@H]2O[C@H](COP(=O)([O-])OP(=O)([O-])OC[C@H]3O[C@@H](N4C=NC5=C4N=CN=C5N)[C@H](OP(=O)([O-])[O-])[C@@H]3O)[C@@H](O)[C@H]2O)C=CC1

The same reaction in each source database:
- Rhea 63180: NADPH + 2 O2 = 2 superoxide + NADP(+) + H(+)
